RXFP2 (relaxin/insulin-like family peptide receptor 2)
Signalling relations curated in SPIKE. Organism: Homo sapiens.

- Member of: Rhodopsin-delta (family)